CASP8-FADD-MALT1-BCL10 complex

Organism: Homo sapiens

Subunits
B-cell lymphoma/leukemia 10 (BCL10, UniProt O95999). Involved in adaptive immune response (PubMed:25365219). Promotes apoptosis, pro-caspase-9 maturation and activation of NF-kappa-B via NIK and IKK. May be an adapter protein between upstream TNFR1-TRADD-RIP complex and the downstream NIK-IKK-IKAP complex. Is a substrate for MALT1 (PubMed:18264101).
Caspase-8 (CASP8, UniProt Q14790), EC 3.4.22.61. Most upstream protease of the activation cascade of caspases responsible for the TNFRSF6/FAS mediated and TNFRSF1A induced cell death. Binding to the adapter molecule FADD recruits it to either receptor. The resulting aggregate called death-inducing signaling complex (DISC) performs CASP8 proteolytic activation. The active dimeric enzyme is then liberated from the DISC and free to activate downstream apoptotic proteases. Proteolytic fragments of the N-terminal propeptide (termed CAP3, CAP5 and CAP6) are likely retained in the DISC. Cleaves and activates CASP3, CASP4, CASP6, CASP7, CASP9 and CASP10. May participate in the GZMB apoptotic pathways. Cleaves ADPRT. Hydrolyzes the small-molecule substrate, Ac-Asp-Glu-Val-Asp-|-AMC. Likely target for the cowpox virus CRMA death inhibitory protein. Isoform 5, isoform 6, isoform 7 and isoform 8 lack the catalytic site and may interfere with the pro-apoptotic activity of the complex.
FAS-associated death domain protein (FADD, UniProt Q13158). Apoptotic adaptor molecule that recruits caspase-8 or caspase-10 to the activated Fas (CD95) or TNFR-1 receptors. The resulting aggregate called the death-inducing signaling complex (DISC) performs caspase-8 proteolytic activation. Active caspase-8 initiates the subsequent cascade of caspases mediating apoptosis. Involved in interferon-mediated antiviral immune response, playing a role in the positive regulation of interferon signaling.
Mucosa-associated lymphoid tissue lymphoma translocation protein 1 (MALT1, UniProt Q9UDY8), EC 3.4.22.-. Enhances BCL10-induced activation of NF-kappa-B. Involved in nuclear export of BCL10. Binds to TRAF6, inducing TRAF6 oligomerization and activation of its ligase activity. Has ubiquitin ligase activity. MALT1-dependent BCL10 cleavage plays an important role in T-cell antigen receptor-induced integrin adhesion.